ArgR regulon
Chloroherpeton thalassium ATCC 35110, RegPrecise 3

Biological process: Arginine biosynthesis
Effector: Arginine
Regulator family: ArgR
Regulator locus tag: Ctha_2281
Regulog: ArgR - Chlorobiales
Regulator type: Transcription factor
Regulation mode: repressor (activator)
Size: 6 genes in 1 operons
Method: comparative genomics reconstruction; positions are relative to the first gene's start codon

Regulated operons:
Operon argC-argJ-argB-argF-argR-argG
  Sites: ACAAAATATTTTCA at -37 (score 3.9); TGAATATTTATTCG at -19 (score 5.1)
  argC (Ctha_2277): N-acetyl-gamma-glutamyl-phosphate reductase (EC 1.2.1.38)
  argJ (Ctha_2278): Glutamate N-acetyltransferase (EC 2.3.1.35) / N-acetylglutamate synthase (EC 2.3.1.1)
  argB (Ctha_2279): Acetylglutamate kinase (EC 2.7.2.8)
  argF (Ctha_2280): Ornithine carbamoyltransferase (EC 2.1.3.3)
  argR (Ctha_2281): Arginine metabolism transcriptional regulator ArgR, ArgR family
  argG (Ctha_2282): Argininosuccinate synthase (EC 6.3.4.5)
